Pathway figure: Co-option of a developmental pathway by invasive tumors
Paper: Basement membrane remodeling is essential for Drosophila disc eversion and tumor invasion. Ajay Srivastava, et al. Proc Natl Acad Sci U S A. 2007 Feb 20;104(8):2721-2726. PMC1815248, Fig. 5
Text mining of the figure suggests these Homo sapiens genes: SCRIB, MMP1, MMP2, RECK

Caption: Co-option of a developmental pathway by invasive tumors. A model summarizing the relationships between JNK pathway, MMPs, TIMP, and RECK and their role in BM degradation during the developmental invasive process of disc eversion and tumor invasion. During the disc eversion process, both MMP1 and MMP2 are under the control of the JNK pathway and result in BM degradation. In tumor invasion, part of the developmental pathway is hijacked to affect BM degradation and invasiveness. MMP1 and MMP2 function is inhibited by TIMP and/or RECK. It is possible that RECK could also block other proteases activated by RasV12 and/or scrib−/−, which are independent from JNK signaling.
